Organism: Homo sapiens
Assembly: Heterodimer

Components:
- SLC30A10 (Calcium/manganese antiporter SLC30A10, UniProt Q6XR72), 1 copy
- SLC30A2 (Proton-coupled zinc antiporter SLC30A2, UniProt Q9BRI3), 1 copy

Ligands: Zinc2+ (CHEBI:29105)
Rhea reactions: RHEA:72627
Evidence: physical interaction evidence used in manual assertion (ECO:0000353); intact:EBI-13945071
References: PMID 33485965, PMID 26728129, PMID 25808614

Complex: ZNT2-ZNT10 proton-coupled zinc antiporter complex
Complex Portal accession: CPX-8463
Also called: SLC30A2-SLC30A10 zinc transporter complex

Proton-coupled zinc ion antiporter which is expressed in the endosome and lysosome where it imports Zn2+ into the lumen of these organelles.

Properties: Forms a dimeric structure with four Zn2+ binding sites within each subunit. The transmembrane domain of each subunit undergoes a large structural rearrangement during the transport cycle. When in the inward-facing state, the higher cytosolic pH environment allows for high-affinity Zn2+ binding at the primary Zn2+ binding site. On moving to the outward-facing state, the primary Zn2+ binding site becomes exposed to the low pH environment of the insulin secretory granule and the subsequent protonation of site, most probably on two histidine residues, effectively reduce the Zn2+ affinity and promotes its release.

Gene Ontology: transmembrane transporter complex (GO:1902495); lysosomal membrane (GO:0005765); antiporter activity (GO:0015297); zinc ion transmembrane transporter activity (GO:0005385); zinc ion binding (GO:0008270)